Organism: Homo sapiens
Source: HGNC, mainclass

Members (14):
- OR13A1, OR13C2, OR13C3, OR13C4, OR13C5, OR13C6P, OR13C7, OR13C8, OR13C9, OR13D1, OR13F1, OR13G1, OR13H1, OR13J1

Category: Olfactory receptors, family 13